Pathway figure: The differences in the localization of the upstream regulators and the core cascade components of the Hippo signaling pathway during murine and bovine embryogenesis
Paper: A Comparative Analysis of Hippo Signaling Pathway Components during Murine and Bovine Early Mammalian Embryogenesis. Jyoti Sharma, et al. Genes (Basel). 2021 Feb;12(2):281. PMC7920285, Figure 1
Possible Homo sapiens genes, matched automatically to the figure's text: AMOT, NF2, YAP1

Caption: Schematic illustration of the differences in the localization of the upstream regulators and the core cascade components of the Hippo signaling pathway during murine and bovine embryogenesis. (a) Organization hierarchy of the upstream regulators (AMOT and Nf2) and core cascade components (large tumor suppressor 1 and 2 (LATS1/2) protein kinase) of the Hippo signaling pathway during pre-compaction stages (two-cell to eight-cell stages) of mouse embryogenesis. Arrows represent the direction of activation of the protein kinase components. (b) Protein localization of the upstream regulators (AMOT and Nf2) and the core cascade components (mammalian sterile twenty like 1 and 2 (MST1/2) and large tumor suppressor 1 and 2 (LATS1/2)) of the Hippo signaling pathway during the pre-compaction stages of bovine embryogenesis. Dotted arrows represent a potential link in the activation of the protein kinase components. (c,d) Localization of AMOT, Nf2, MST1/2, and LATS1/2 in TE (trophectoderm) and ICM (inner cell mass) during blastocyst formation in murine and bovine models, respectively. (c-i) The Hippo signaling pathway is inactive (Hippo “Off”) in the outer polar TE cells, where AMOT and Nf2 cause the nuclear retention of YAP1. (c-ii) The Hippo signaling pathway is active (Hippo “On”) in the apolar ICM cells, where AMOT and Nf2 cause the phosphorylation of LATS1/2 and the subsequent cytoplasmic retention of p-YAP1. (d-i and ii) Protein localization of upstream regulators (AMOT) and core cascade components (MST1/2 and LATS1/2) of Hippo signaling pathway components in TE and ICM during bovine blastocyst formation. Dotted lines represent the proposed mechanism of functioning of the Hippo signaling pathway during (i) TE and (ii) ICM formation.
